# cis-Zeatin riboside monophosphate
KEGG compound C16441

Properties
Formula: C15H22N5O8P
Exact mass: 431.1206
Mol weight: 431.34

Reactions
cis-Prenyl-tRNA <=> cis-Zeatin riboside monophosphate (R08078)
cis-Zeatin riboside monophosphate + H2O <=> cis-Zeatin riboside + Orthophosphate (R08079)

Pathways
Zeatin biosynthesis (map00908)
Biosynthesis of secondary metabolites (map01110)

Cross-references
PubChem: 47205737
NIKKAJI: J2.380.382H
